Relations of Homo sapiens GUCY1B1 in HumanCyc, through Pathway Commons
These relations were computed from reaction records, so a cited paper may support only one of the underlying steps.

GUCY1B1 catalyses a step that follows the step catalysed by NME1 [PMID 1352257, 7601467, 7761400, 7777544, 7954658, 8838319 and 9 more]; NME2 [PMID 1352257, 7601467, 7761400, 7777544, 7954658, 8838319 and 9 more]; NME2P1; NME3 [PMID 1352257, 7601467, 7761400, 7777544, 7954658, 8838319 and 8 more]; NME4 [PMID 9098850]; NME5; NME6 [PMID 1352257, 7601467, 7761400, 7777544, 7954658, 8838319 and 8 more]; NME7.
GUCY1B1 catalyses a step that precedes the step catalysed by PDE10A [PMID 1352257, 1356371, 7601467, 7761400, 7777544, 7954658 and 31 more]; PDE11A [PMID 1352257, 1356371, 7601467, 7761400, 7777544, 7954658 and 31 more]; PDE6A [PMID 1352257, 1356371, 1720239, 1722240, 2155175, 2161380 and 43 more]; PDE6C [PMID 1352257, 7601467, 7761400, 7777544, 7954658, 8786098 and 24 more]; PDE9A [PMID 1356371, 7777544, 7983048, 8557689, 9119368, 10037746 and 2 more].
GUCY1B1 controls consumption of GTP(4-) [PMID 1352257, 1356371, 7601467, 7761400, 7777544, 7954658 and 13 more].
GUCY1B1 controls production of 3',5'-cyclic GMP(1-) [PMID 1352257, 7601467, 7761400, 7777544, 7954658, 8838319 and 8 more].